MNXR150740: CYP720B1

Reaction: abieta-7,13-dien-18,18-diol + an oxidized flavin + H2O = a reduced flavin + abieta-7,13-dien-18-ol + O2
Not balanced or not checked.
Compounds:
- abieta-7,13-dien-18,18-diol (MNXM3524; chebi:63668), C20H32O2, charge 0, SMILES CC(C)C1=CC2=CC[C@@H]3[C@](C)(CCC[C@@]3(C)C(O)O)[C@H]2CC1
- an oxidized flavin (MNXM729100; chebi:60531), C12H8N4O2*, charge -1, SMILES [*]N1C2=CC(C)=C(C)C=C2N=C2C(=O)[N-]C(=O)N=C21
- H2O (WATER; mnx:WATER), H2O, charge 0, SMILES [H]O[H]
- a reduced flavin (MNXM728238; chebi:62787), C12H11N4O2*, charge 0, SMILES [*]N1C2=CC(C)=C(C)C=C2NC2=C1NC(=O)NC2=O
- abieta-7,13-dien-18-ol (MNXM731892; chebi:29510), C20H32O, charge 0, SMILES CC(C)C1=CC2=CC[C@H]3[C@](C)(CO)CCC[C@]3(C)[C@H]2CC1
- O2 (MNXM735438; chebi:15379), O2, charge 0, SMILES O=O

The same reaction in each source database:
- MetaCyc RXN-8508 (CYP720B1; PtAO; abietadienol,NADPH:oxygen oxidoreductase (18-hydroxylating)): abieta-7,13-dien-18-ol + a reduced [NADPH-hemoprotein reductase] + dioxygen => abieta-7,13-dien-18,18-diol + an oxidized [NADPH-hemoprotein reductase] + H2O
